beta-Alanine Metabolism (SMP0000915, PW000896)

Organism: Escherichia coli
Category: Metabolite Pathway / Metabolic

Summary:
Beta-Alanine metabolism starts as a product of aspartate metabolism. Aspartate is decarboxylated by aspartate 1-decarboxylase, releasing carbon dioxide and beta-alanine. Beta-Alanine is then metabolized through a pantothenate synthease resulting in pantothenic acid. Pantothenic acid then undergoes phosphorylation through an ATP-driven pantothenate kinase, resulting in D-4-phosphopantothenate. Pantothenate, vitamin B5, is a precursor for synthesis of 4'-phosphopantetheine moiety of coenzyme A and acyl carrier protein. Plants and microorganisms can synthesize pantothenate de novo, but animals must obtain it from diet. Enzymes of beta-alanine metabolism are targets for anti-microbial drugs.

Proteins:
Pantothenate synthetase (panC, P31663); Aspartate 1-decarboxylase (panD, P0A790)

Metabolites:
(R)-pantoate; Adenosine diphosphate; Adenosine monophosphate; Adenosine triphosphate; Carbon dioxide; D-4'-Phosphopantothenate; Hydrogen Ion; L-Aspartic acid; Pantothenic acid; Pyrophosphate; β-Alanine

Reactions:
1. L-Aspartic acid + Hydrogen Ion => β-Alanine + Carbon dioxide; catalysed by aspartate 1-decarboxylase (panD)
2. β-Alanine + (R)-pantoate + Adenosine triphosphate => Hydrogen Ion + Adenosine monophosphate + Pantothenic acid + Pyrophosphate; catalysed by pantothenate synthetase (panC); EC 6.3.2.1
3. Pantothenic acid + Adenosine triphosphate => Adenosine diphosphate + D-4'-Phosphopantothenate; catalysed by Pantothenate kinase 1; EC 2.7.1.33

Linked pathways:
Aspartate Metabolism (SMP0000809) via L-Aspartic acid

References:
PMID 7037743, PMID 6767707, PMID 8837478, PMID 8202364, PMID 9278503, PMID 16738553